# BCAR1
Type: protein
Organism: Homo sapiens
Identifier: P56945
Protein name: Breast cancer anti-estrogen resistance protein 1

Targets:
BCAR1 up-regulates the activity of PIK3R1 by binding. PMID 27447856
BCAR1 up-regulates the activity of PKN3 by binding. PMID 30422386
BCAR1 down-regulates SMAD3 by binding. PMID 18321991
BCAR1 increases the expression of EGR1 by transcriptional regulation (indirect). PMID 22431919
BCAR1 increases the expression of NAB2 by transcriptional regulation (indirect). PMID 22431919